EC 2.4.1.25: 4-alpha-glucanotransferase (BRENDA) (part 2 of 9)
Reaction: Transfers a segment of a (1->4)-alpha-D-glucan to a new position in an acceptor, which may be glucose or a (1->4)-alpha-D-glucan

Protein in Thermus aquaticus: B7A9X4 (ATCC 33923; B7A9X4: ATCC 33923, nucleotide sequence accession number, deposited in DDBJ/EMBL/GenBank) [Terada 1999]; studied in [Przylas 2000, Roujeinikova 2002, Imamura 2003, Fujii 2005, Park 2007b, Mun 2009, Cho 2009, Do 2012, Xu 2014]; B7A9X4 [Kaper 2004, Fujii 2007]; gene malQ [Tafazoli 2010]; Q6JHX9 [Leoni 2021, Krusong 2022]
Reaction and mechanism in Thermus aquaticus: Transfers a segment of a (1->4)-alpha-D-glucan to a new position in an acceptor, which may be glucose or a (1->4)-alpha-D-glucan (reactions catalyzed by 4alpha-GTases: disproportionation, transglycosylation, and cyclization, overview) [Leoni 2021]; Transfers a segment of a (1->4)-alpha-D-glucan to a new position in an acceptor, which may be glucose or a (1->4)-alpha-D-glucan (cyclization mechanism of amylomaltase, and large-ring cyclodextrin production by amylomaltase overview) [Krusong 2022]
Natural substrates and products in Thermus aquaticus: maltopentaose + maltopentaose -> maltooligosaccharides (metabolism of starch in the bacterium) [Przylas 2000]; amylomaltase from Thermus aquaticus catalyzes three types of transglycosylation reaction, as well as a weak hydrolytic reaction of alpha-1,4 glucan [Fujii 2007]
Substrates and products in Thermus aquaticus: 1,4-alpha-D-glucan + 1,4-alpha-D-glucan -> maltooligosaccharides [Terada 1999]; 1,4-alpha-D-glucan + glucose -> maltooligosaccharides [Terada 1999]; amylose + maltopentaose -> cyclic alpha-1,4-glucan (product: cycloamylose) [Terada 1999, Przylas 2000, Imamura 2003]; amylose + ? -> cycloamylose + ? [Fujii 2005]; amylose -> ? [Park 2007b]; TAalphaGT catalyzes the transfer of glucose units from one 1,4-alpha-glucan to another and requires at least maltose units for the disproportionation reaction [Park 2007b]; (alpha-1,4 glucan)m + (alpha-1,4 glucan)n <=> (alpha-1,4 glucan)m-x + (alpha-1,4 glucan)n+x [Fujii 2007]; the enzyme contains two substrate binding sites involving residues Y54 or Y101, structure and localization, overview. The binding of glucan substrate to the second glucan binding site through an interaction with the aromatic side chains of Y54 and Y101 is a trigger for the enzyme to take a completely active conformation for all four types of activity, but prevents the cyclization reaction to occur since the flexibility of the glucan is restricted by such binding. Synthesis of cycloamylose, overview [Fujii 2007]; modification of rice starch by the enzyme [Mun 2009]; the enzyme modifies corn starch with different amylose contents leading to a broader chain-length distribution of the of isoamylolytically debranched products, formation of a variety of cycloamyloses with different sizes, MALDI-TOF-MS analysis of cycloamyloses, overview [Cho 2009]; the enzyme catalyzes an inter-molecular transglycosylation, by transfer of alpha glucan moiety from one alpha-1,4-glucan molecule to another or to glucose, forming two linear products of different sizes [Tafazoli 2010]; amylomaize V + glycosyl acceptor -> cycloamylose + ? [Xu 2014]; potato amylose + glycosyl acceptor -> cycloamylose + ? [Xu 2014]; amylomaltases (4-alpha-glucanotransferases) are enzymes which can perform a double-step catalytic process, resulting in a transglycosylation reaction. They hydrolyse glucosidic bonds of alpha-1,4'-D-glucans and transfer the glucan portion with the newly available anomeric carbon to the 4'-position of an alpha-1,4'-D-glucan acceptor. The intramolecular reaction produces a cyclic alpha-1,4'-glucan. Products have a degree of polymerization between 19 and 35. Cyclization is favored by raising the temperature to 70°C and lowering the pH to 5. Synthesis of cycloamyloses (CAs) of small dimensions (DP of 5 and 7) is also described for amylomaltase from the thermophilic bacterium Thermus aquaticus using as substrate the debranched products of amylomaize, instead of the usually used potato amylose or rice amylose [Leoni 2021]
Substrates and products in Thermus aquaticus: the enzyme produces oligosaccharides with degree of polymerization (DP) of DP22 to over DP60 from synthetic amylose [Krusong 2022]
Specific activity in Thermus aquaticus: 2.9 µmol/min/mg [Terada 1999]; disproportionation and coupling activities of wild-type and Y54 mutated enzymes, overview [Fujii 2007]; 2.9 µmol/min/mg (pH 5.5-6.0, 75°C, disproportionation activity) [Krusong 2022]
Function in Thermus aquaticus: MQ-01 fails to exhibit mutagenic activity and does not display clastogenic properties in Chinese hamster lung fibroblast cells. In a 13-week subchronic toxicity study in rats, oral administration of MQ-01 at doses of up to 15 ml/kg body weight/day do not produce compound-related clinical signs or toxicity, changes in body weight gain, food consumption, hematology, clinical chemistry, urinalysis, organ weights, or in any gross and microscopic findings, overview [Tafazoli 2010]; evolution (the enzyme belongs to the glycoside hydrolase family 77, GH77. Comparisons of enzyme sequences, structure-function relationships, and different structure type groups, overview) [Leoni 2021]; metabolism (amylomaltases in prokaryotes are involved in glycogen degradation and maltose metabolism) [Leoni 2021]; physiological function (amylomaltases (4-alpha-glucanotransferases) are enzymes which can perform a double-step catalytic process, resulting in a transglycosylation reaction. They hydrolyse glucosidic bonds of alpha-1,4'-D-glucans and transfer the glucan portion with the newly available anomeric carbon to the 4'-position of an alpha-1,4'-D-glucan acceptor. The intramolecular reaction produces a cyclic alpha-1,4'-glucan) [Leoni 2021]; evolution (members of 4alphaGTases include amylomaltases from microorganisms and disproportionation enzymes (D-enzymes) from plants and algae, as well as the bacterial cyclodextrin glucanotransferases (CGTases, EC 2.4.1.19). 4alphaGTases belong to the glycoside hydrolase GH13, GH57, and GH77 families as classified by the CAZy database. Pyrobaculum aerophilum amylomaltase belongs to GH77) [Krusong 2022]; the catalytic triad residues of TaAM consist of D293, E340, and D395 as a nucleophile, acid-base catalyst, and transition state-stabilizer, respectively. Structure-function analysis, overview [Krusong 2022]; physiological function (4-alpha-glucanotransferases (4alphaGTases) catalyze a hydrolysis of an alpha-1,4-linkage and a transfer of a (1,4)-alpha-D-glucan to an acceptor. The intermolecular transglycosylation or disproportionation reaction results in longer chain linear oligosaccharides, while the intramolecular transglycosylation or cyclization reaction produces large-ring cyclodextrins (LR-CDs) or cycloamyloses (CAs), which is a dominant feature in this group. Large-ring cyclodextrin (LR-CD) or cycloamylose (CA) are cyclic (1,4)-alpha-D-glucan polymers consisting of nine or more glucose units, a higher degree of polymerization (DP) than well-known cyclodextrins (alpha-, beta-, and gamma-cyclodextrins (CDs) or CD6, CD7, and CD8). LR-CDs can be produced from starch or linear amylose by an enzymatic reaction of 4alphaGTases, especially the amylomaltases and D-enzymes) [Krusong 2022]
Variants in Thermus aquaticus: Y54A (hydrolytic activity is 39% of the wild-type value, cyclization activity is 192% of the wild-type value) [Fujii 2005]; Y54C (hydrolytic activity is 48% of the wild-type value, cyclization activity is 122% of the wild-type value) [Fujii 2005]; Y54D (hydrolytic activity is 38% of the wild-type value, cyclization activity is 177% of the wild-type value) [Fujii 2005]; Y54E (hydrolytic activity is 48% of the wild-type value, cyclization activity is 157% of the wild-type value) [Fujii 2005]; Y54F (hydrolytic activity is 96% of the wild-type value, cyclization activity is 91% of the wild-type value) [Fujii 2005]; Y54G (hydrolytic activity is 16% of the wild-type value, cyclization activity is 167% of the wild-type value) [Fujii 2005]; Y54H (hydrolytic activity is 76% of the wild-type value, cyclization activity is 164% of the wild-type value) [Fujii 2005]; Y54I (hydrolytic activity is 33% of the wild-type value, cyclization activity is 157% of the wild-type value) [Fujii 2005]; Y54K (hydrolytic activity is 99% of the wild-type value, cyclization activity is 176% of the wild-type value) [Fujii 2005]; Y54L (hydrolytic activity is 39% of the wild-type value, cyclization activity is 189% of the wild-type value) [Fujii 2005]; Y54M (hydrolytic activity is 39% of the wild-type value, cyclization activity is 81% of the wild-type value) [Fujii 2005]; Y54N (hydrolytic activity is 30% of the wild-type value, cyclization activity is 159% of the wild-type value) [Fujii 2005]; Y54P (hydrolytic activity is 5% of the wild-type value, cyclization activity is 48% of the wild-type value) [Fujii 2005]; Y54Q (hydrolytic activity is 70% of the wild-type value, cyclization activity is 168% of the wild-type value) [Fujii 2005]; Y54R (hydrolytic activity is 70% of the wild-type value, cyclization activity is 200% of the wild-type value) [Fujii 2005]; Y54S (hydrolytic activity is 38% of the wild-type value, cyclization activity is 186% of the wild-type value) [Fujii 2005]; Y54T (hydrolytic activity is 22% of the wild-type value, cyclization activity is 149% of the wild-type value) [Fujii 2005]; Y54V (hydrolytic activity is 29% of the wild-type value, cyclization activity is 160% of the wild-type value) [Fujii 2005]; Y54W (hydrolytic activity is 20% of the wild-type value, cyclization activity is 95% of the wild-type value) [Fujii 2005]; the starch-binding domains of Bacillus stearothermophilus ET1 CGTase (E and DE) are introduced into the C-terminus of TAalphaGT to enhance the starch utilizing activity. The chimeric enzymes, TAalphaGT-E and TAalphaGT-DE, show no difference in temperature optimum, transglycosylation activity, and amylolytic degradation pattern compared to TAalphaGT wild-type. However, TAalphaGT-DE exhibits the highest molar specific activity toward amylose. TAalphaGT-DE modifies amylopectin molecules by its disproportionating activities to produce modified amylopectin clusters (MW 1000001000000) and produces cyclo-amyloses with DP of 19 through 35 from amylose molecules [Park 2007b]
Variants in Thermus aquaticus: the amino acid substitution at Y54 or Y101 for removing their aromatic side chain increases cyclization activity, intra-molecular transglycosylation reaction, but decreases disproportionation, coupling and hydrolytic activities, inter-molecular reactions [Fujii 2007]; Y54A (site-directed mutagenesis, the mutant shows reduced coupling and disproportionation activities compared to the wild-type enzyme) [Fujii 2007]; Y54C (site-directed mutagenesis, the mutant shows reduced coupling and disproportionation activities compared to the wild-type enzyme) [Fujii 2007]; Y54D (site-directed mutagenesis, the mutant shows reduced coupling and disproportionation activities compared to the wild-type enzyme) [Fujii 2007]; Y54E (site-directed mutagenesis, the mutant shows reduced coupling and disproportionation activities compared to the wild-type enzyme) [Fujii 2007]; Y54F (site-directed mutagenesis, the mutant shows increased coupling and disproportionation activities compared to the wild-type enzyme) [Fujii 2007]; Y54G (site-directed mutagenesis, the mutant shows reduced coupling and disproportionation activities compared to the wild-type enzyme) [Fujii 2007]; Y54H (site-directed mutagenesis, the mutant shows increased coupling and reduced disproportionation activities compared to the wild-type enzyme) [Fujii 2007]; Y54I (site-directed mutagenesis, the mutant shows reduced coupling and disproportionation activities compared to the wild-type enzyme) [Fujii 2007]; Y54K (site-directed mutagenesis, the mutant shows unaltered coupling but reduced disproportionation activities compared to the wild-type enzyme) [Fujii 2007]; Y54L (site-directed mutagenesis, the mutant shows reduced coupling and disproportionation activities compared to the wild-type enzyme) [Fujii 2007]; Y54M (site-directed mutagenesis, the mutant shows reduced coupling and disproportionation activities compared to the wild-type enzyme) [Fujii 2007]; Y54N (site-directed mutagenesis, the mutant shows reduced coupling and disproportionation activities compared to the wild-type enzyme) [Fujii 2007]; Y54P (site-directed mutagenesis, the mutant shows reduced coupling and disproportionation activities compared to the wild-type enzyme) [Fujii 2007]; Y54Q (site-directed mutagenesis, the mutant shows unaltered coupling but reduced disproportionation activities compared to the wild-type enzyme) [Fujii 2007]; Y54R (site-directed mutagenesis, the mutant shows reduced coupling and disproportionation activities compared to the wild-type enzyme) [Fujii 2007]
Variants in Thermus aquaticus: Y54S (site-directed mutagenesis, the mutant shows reduced coupling and disproportionation activities compared to the wild-type enzyme) [Fujii 2007]; Y54T (site-directed mutagenesis, the mutant shows reduced coupling and disproportionation activities compared to the wild-type enzyme) [Fujii 2007]; Y54V (site-directed mutagenesis, the mutant shows reduced coupling and disproportionation activities compared to the wild-type enzyme) [Fujii 2007]; Y54W (site-directed mutagenesis, the mutant shows reduced coupling and disproportionation activities compared to the wild-type enzyme) [Fujii 2007]
Subunits in Thermus aquaticus: x * 57969, calculated from sequence [Park 2007b]; the three-dimensional structure of TaAM can be divided into two main domains, namely domain A and B. The subdomains B1, B2, and B3 are generated from insertion loops of (alpha,beta)8 barrel structure of domain A. Co-crystallization of TaAM with 34mer CA presents it as an asymmetric dimer. Domain structure, overview [Krusong 2022]
Molecular weight in Thermus aquaticus: 57220 Da (amino acid sequence) [Terada 1999]; 57969 Da (x * 57969, calculated from sequence) [Park 2007b]
pH optimum in Thermus aquaticus: 5.5-6 [Terada 1999]; 7.5 (substrate: amylose) [Park 2007b]; 5.5 (assay at) [Fujii 2007]; 7.5 (recombinant enzyme) [Mun 2009]; 7.5 [Leoni 2021]; 5.5-6 (disproportionation activity) [Krusong 2022]
Temperature optimum in Thermus aquaticus: 75 °C [Terada 1999, Kaper 2004]; 70 °C (substrate: amylose) [Park 2007b]; 70 °C (assay at) [Fujii 2007]; 75 °C (recombinant enzyme) [Mun 2009]; 70 °C [Leoni 2021]; 75 °C (disproportionation activity) [Krusong 2022]
pH stability in Thermus aquaticus: 4-10 [Terada 1999]; 5-9 (the recombinant enzyme maintains more than 80% of its activity at a temperature range of 50-80°C and a pH range of 5.0-9.0) [Mun 2009]
Thermal stability in Thermus aquaticus: 85 °C (stable up to, retains 50% activity after incubation at 80°C for 24 h, loses all activity after incubation at 100°C for 10 min) [Terada 1999]; 80 °C (120 min, 10% loss of activity) [Park 2007b]; 85 °C (210 min, 10fold decrease in activity) [Park 2007b]; 90 °C (29 min, 10fold decrease in activity) [Park 2007b]; 50-80 °C (the recombinant enzyme maintains more than 80% of its activity at a temperature range of 50-80°C and a pH range of 5.0-9.0) [Mun 2009]; 80 °C (about 90% activity remaining) [Leoni 2021]
Crystal structure in Thermus aquaticus: crystals belong to space group P6(4) with cell parameters a = b = 154 A and c = 64 A [Przylas 2000]; crystal structure analysis (PDB ID 1ESW), structure comparisons, detailed overview [Leoni 2021]
Cloning in Thermus aquaticus: cloned and sequenced and overexpressed in Escherichia coli [Terada 1999]; expression in Escherichia coli [Park 2007b]; expression of His-tagged enzyme [Mun 2009]; gene malQ, expression in Bacillus subtilis strain NCIMB12378 [Tafazoli 2010]; expressed in Escherichia coli [Xu 2014]
Purification in Thermus aquaticus: native and recombinant enzyme [Terada 1999]; recombinant His-tagged enzyme by nickel affinity chromatography [Mun 2009]; Ni-NTA column chromatography [Xu 2014]
Application in Thermus aquaticus: nutrition (cycloamylose will be used in the food, pharmaceutical and chemical industries) [Terada 1999]; synthesis (cycloamylose will be used in the food, pharmaceutical and chemical industries) [Terada 1999]; biotechnology (industrial production of cycloamylase with mutant enzyme Y54G, which shows high cyclization activity and low hydrolytic activity) [Fujii 2005]; synthesis (production of cycloamylose) [Kaper 2004]; food industry (the disproportionating enzyme 4alphaGTase, is used to modify the structural properties of rice starch to produce a suitable fat substitute in reduced-fat mayonnaise. The mayonnaise fat is partially substituted with the 4alphaGTase-treated starch paste at levels up to 50% in combination with xanthan gum. All mayonnaises exhibit shear thinning behavior and yield stress. Viscoelastic properties of mayonnaise are altered, and the mayonnaises exhibited weak gel-like properties. The magnitude of elastic and loss moduli is also affected by 4alphaGTase-treated starch concentration and presence of xanthan gum, microstructure, method, overview) [Mun 2009]; synthesis (the recombinant enzyme is used to enzymatically-synthesized glycogen as a food ingredient) [Tafazoli 2010]; analysis (investigation of molecular characteristics, microstructures, and physicochemical properties of modified starch gels prepared from partial enzyme treatments of the corn and rice starch pastes. Unlike the native and partially modified normal starches, the native and partially modified waxy starches can not form gels strong enough for textural analysis after 24 h for gel setting. The partially modified normal starches show specific apparent amylose contents and maximum iodine absorption wavelength, as well as the tri-modal molecular weight profiles and flatter side-chain distributions. The partially modified normal starch gels possess fractured surfaces with discontinuous crystalline fibrous assembly, which result in more brittle, rigid, and resilient gels compared with the native gels) [Do 2012]; potential industrial application of amylomaltases from extremophilic Bacteria and Archaea, overview [Leoni 2021]; synthesis (starch modifications and synthesis of cycloamyloses (CAs) for applicative purposes, detailed overview) [Leoni 2021]
Names used in Thermus aquaticus: amylomaltase [Fujii 2005, Kaper 2004, Fujii 2007, Tafazoli 2010, Leoni 2021, Krusong 2022]; TAalphaGT [Park 2007b]; 4alphaGTase [Mun 2009, Xu 2014, Krusong 2022]; TAalphaGTase [Cho 2009]; amylomaltase is a member of the 4-alpha-glucanotransferase family [Tafazoli 2010]; MQ-01 [Tafazoli 2010]; 4alpha-GTase [Leoni 2021]; MalQ [Leoni 2021, Krusong 2022]; prokaryotic 4-alpha-glucanotransferase [Leoni 2021, Krusong 2022]; TaAM [Krusong 2022]

Protein in Thermus thermophilus: studied in [Van der Maarel 2000, Hansen 2009, Sorndech 2016, Boonna 2019]; malQ (O87172) [Kaper 2007, Barends 2007, Korompokis 2021, Krusong 2022]; malQ (O87172), TTHA1261 (Q5SIV3) [Leoni 2021]
Reaction and mechanism in Thermus thermophilus: maltononaose + maltotriose = maltoundecaose + D-glucose (reaction mechanism and catalytic cycle, the catalytic nucleophile changes conformation dramatically during the reaction, Gln256 on the 250s loop is involved in orienting the substrate in the +1 site. The absence of a suitable base in the covalent intermediate structure explains the low hydrolysis activity, overview) [Barends 2007]; Transfers a segment of a (1->4)-alpha-D-glucan to a new position in an acceptor, which may be glucose or a (1->4)-alpha-D-glucan (reactions catalyzed by 4alpha-GTases: disproportionation, transglycosylation, and cyclization, overview) [Leoni 2021]
Natural substrates and products in Thermus thermophilus: Thermus thermophilus AMase is among the most efficient 4-alpha-glucanotransferases in the alpha-amylase superfamily [Kaper 2007]; amylomaltases are capable of the synthesis of large cyclic glucans and the disproportionation of oligosaccharides [Barends 2007]
Substrates and products in Thermus thermophilus: 1,4-alpha-D-glucan + 1,4-alpha-D-glucan -> maltooligosaccharides [Van der Maarel 2000]; 1,4-alpha-D-glucan + glucose -> maltooligosaccharides [Van der Maarel 2000]; maltotriose + maltotriose -> maltopentaose + maltotetraose [Van der Maarel 2000]; glucose can only be used as acceptor of maltosyl units [Van der Maarel 2000]; maltoheptaose + maltoheptaose -> ? [Kaper 2007]; maltohexaose + maltohexaose -> ? [Kaper 2007]; maltopentaose + maltopentaose -> ? [Kaper 2007]; maltotetraose + maltotetraose -> ? [Kaper 2007]; maltotriose + maltotriose -> glucose + maltooligosaccharides [Kaper 2007]; substrates are maltooligomers, trimer to heptamer, substrate binding mechanism and structure, modeling. The active site contains at least seven substrate binding sites, subsites -2 and +3 favoring substrate binding and subsites -3 and +2 do not, substrate specificity, overview [Kaper 2007]; glucose transfer/production using maltose and glycogen. Wild-type DPE2 can bind to starch and glycogen has very little, if any, ability to dissociate DPE2 from the starch pellet [Barends 2007]; preparation of gels from starches of various botanical origin, e.g. potato, high amylose potato, maize, waxy maize, wheat and pea starches, by modification through the enzyme from Thermus thermophilus, thermodynamics and product properties, overview [Hansen 2009]; barley starch + glycosyl acceptor -> ? (transgenic barley amylose-only starch which consists of more than 99% amylose) [Sorndech 2016]; maize starch + glycosyl acceptor -> ? (100% amylopectin waxy maize starch) [Sorndech 2016]; cassava starch + glycosyl acceptor -> large ring-cyclodextrins 25-80 [Boonna 2019]; maltotriose + glycosyl acceptor -> D-glucose + maltooligosaccharides [Boonna 2019]; amylomaltases (4-alpha-glucanotransferases) are enzymes which can perform a double-step catalytic process, resulting in a transglycosylation reaction. They hydrolyse glucosidic bonds of alpha-1,4'-D-glucans and transfer the glucan portion with the newly available anomeric carbon to the 4'-position of an alpha-1,4'-D-glucan acceptor. The intramolecular reaction produces a cyclic alpha-1,4'-glucan. Maltotetraose and maltopentaose are the most effective substrates for the Thermus thermophilus enzyme [Leoni 2021]; in the crumb of fresh white wheat bread, starch is fully gelatinized. Its molecular and three-dimensional structure are major factors limiting the rate of its digestion. In situ modification of starch during bread making with starch-modifying enzymes (maltogenic amylase and amylomaltase) and analysis of the impact thereof on bread characteristics, starch retrogradation and digestibility, overview. Maltogenic amylase treatment increases the relative content of short amylopectin chains. This results in lower starch retrogradation and crumb firmness upon storage, and reduces extent (up to 18%) of in vitro starch digestion for fresh and stored breads. Amylomaltase only modestly shortens amylose chains and has no measurable impact on amylopectin structure. Modification with this enzyme leads to slower bread crumb firming but does not influence starch digestibility, detailed overview. In vitro analysis of starch digestion in freeze-dried bread crumb [Korompokis 2021]
Inhibitors (-) in Thermus thermophilus: acarbose (a strong mixed inhibitor with almost equal competitive and uncompetitive binding constants, acarbose is both bound in the active site and at another site) [Kaper 2007]
Ki in Thermus thermophilus: 0.003 mM for acarbose (pH 5.5, 70°C, competitive inhibition) [Kaper 2007]; 0.004 mM for acarbose (pH 5.5, 70°C, uncompetitive inhibition) [Kaper 2007]
KM in Thermus thermophilus: 12 mM for maltotriose [Van der Maarel 2000]; kinetics of wild-type and mutant enzymes at pH 6.5 and 70°C, overview [Kaper 2007]; initial rate kintics [Barends 2007]
kcat in Thermus thermophilus: 0.68 s-1 for maltotriose (pH 5.5, 70°C, mutant D249S) [Kaper 2007]; 0.97 s-1 for maltotetraose (pH 5.5, 70°C, mutant D249S) [Kaper 2007]; 1.99 s-1 for maltoheptaose (pH 5.5, 70°C, mutant D249S) [Kaper 2007]; 3.26 s-1 for maltohexaose (pH 5.5, 70°C, mutant D249S) [Kaper 2007]; 3.98 s-1 for maltopentaose (pH 5.5, 70°C, mutant D249S) [Kaper 2007]; 106 s-1 for maltotetraose (pH 5.5, 70°C, mutant F366L) [Kaper 2007]; 111 s-1 for maltotriose (pH 5.5, 70°C, mutant F366L) [Kaper 2007]; 159 s-1 for maltoheptaose (pH 5.5, 70°C, mutant F366L) [Kaper 2007]; 179 s-1 for maltopentaose (pH 5.5, 70°C, mutant F366L) [Kaper 2007]; 188 s-1 for maltohexaose (pH 5.5, 70°C, mutant F366L) [Kaper 2007]; 213 s-1 for maltoheptaose (pH 5.5, 70°C, wild-type enzyme) [Kaper 2007]; 304 s-1 for maltohexaose (pH 5.5, 70°C, wild-type enzyme) [Kaper 2007]; 317 s-1 for maltotriose (pH 5.5, 70°C, wild-type enzyme) [Kaper 2007]; 329 s-1 for maltopentaose (pH 5.5, 70°C, wild-type enzyme) [Kaper 2007]; 425 s-1 for maltotetraose (pH 5.5, 70°C, wild-type enzyme) [Kaper 2007]
Specific activity in Thermus thermophilus: 0.0027 µmol/min/mg (mutant E758Q) [Barends 2007]; 5.19 µmol/min/mg (wild-type enzyme) [Barends 2007]; 400 µmol/min/mg (pH 5.5-6.3, 72-75°C, disproportionation activity) [Krusong 2022]
Function in Thermus thermophilus: evolution (the enzyme belongs to the glycoside hydrolase family 77, GH77. Comparisons of enzyme sequences, structure-function relationships, and different structure type groups, overview) [Leoni 2021]; metabolism (amylomaltases in prokaryotes are involved in glycogen degradation and maltose metabolism) [Leoni 2021]; physiological function (amylomaltases (4-alpha-glucanotransferases) are enzymes which can perform a double-step catalytic process, resulting in a transglycosylation reaction. They hydrolyse glucosidic bonds of alpha-1,4'-D-glucans and transfer the glucan portion with the newly available anomeric carbon to the 4'-position of an alpha-1,4'-D-glucan acceptor. The intramolecular reaction produces a cyclic alpha-1,4'-glucan. Presence of glucoamylase-resistant glucans among the products of the reaction of the Thermus thermophilus enzyme on amylose) [Leoni 2021]; physiological function (enzyme amylomaltase (AMM) from Thermus thermophilus is a thermo-active 4-alpha-glucanotransferase. It catalyzes the transfer of linear glucan segments from the donor amylose (AM) to the acceptor non-reducing end of the amylopectin (AP) chains via a disproportionation reaction. In a model starch system, AMM can in situ change starch fine molecular structure by elongating the AP chains at the expense of the length of AM chains resulting in significantly lower extent and rate of starch digestion) [Korompokis 2021]; evolution (members of 4alphaGTases include amylomaltases from microorganisms and disproportionation enzymes (D-enzymes) from plants and algae, as well as the bacterial cyclodextrin glucanotransferases (CGTases, EC 2.4.1.19). 4alphaGTases belong to the glycoside hydrolase GH13, GH57, and GH77 families as classified by the CAZy database. Pyrobaculum aerophilum amylomaltase belongs to GH77) [Krusong 2022]; physiological function (4-alpha-glucanotransferases (4alphaGTases) catalyze a hydrolysis of an alpha-1,4-linkage and a transfer of a (1,4)-alpha-D-glucan to an acceptor. The intermolecular transglycosylation or disproportionation reaction results in longer chain linear oligosaccharides, while the intramolecular transglycosylation or cyclization reaction produces large-ring cyclodextrins (LR-CDs) or cycloamyloses (CAs), which is a dominant feature in this group. Large-ring cyclodextrin (LR-CD) or cycloamylose (CA) are cyclic (1,4)-alpha-D-glucan polymers consisting of nine or more glucose units, a higher degree of polymerization (DP) than well-known cyclodextrins (alpha-, beta-, and gamma-cyclodextrins (CDs) or CD6, CD7, and CD8). LR-CDs can be produced from starch or linear amylose by an enzymatic reaction of 4alphaGTases, especially the amylomaltases and D-enzymes) [Krusong 2022]
Source tissue in Thermus thermophilus: commercial preparation [Korompokis 2021]
Variants in Thermus thermophilus: D293A (site-directed mutagenesis of the active site nucleophile, the mutant shows reduced activity with malto-oligomers compared to the wild-type enzyme) [Kaper 2007]; D293N (site-directed mutagenesis of the active site nucleophile, the D293N mutation reduces the pH stability of the enzyme, the mutant shows reduced activity with malto-oligomers compared to the wild-type enzyme) [Kaper 2007]; D294S (site-directed mutagenesis, the mutant shows highly reduced kcat and reduced activity with malto-oligomers compared to the wild-type enzyme) [Kaper 2007]; D395A (site-directed mutagenesis of the active site transition stabilizer, the mutant shows reduced activity with malto-oligomers compared to the wild-type enzyme) [Kaper 2007]; D395N (site-directed mutagenesis of the active site transition stabilizer, the mutant shows reduced activity with malto-oligomers compared to the wild-type enzyme) [Kaper 2007]; E340A (site-directed mutagenesis of the active site general acid/base catalyst, the mutant shows reduced activity with malto-oligomers compared to the wild-type enzyme) [Kaper 2007]; E340Q (site-directed mutagenesis of the active site general acid/base catalyst, the mutant shows reduced activity with malto-oligomers compared to the wild-type enzyme) [Kaper 2007]; F366L (site-directed mutagenesis, the mutant shows reduced kcat compared and reduced activity with malto-oligomers compared to the wild-type enzyme) [Kaper 2007]; E758Q (the mutant shows highly reduced activity compared to the wild-type enzyme) [Barends 2007]; the deletion mutant DELTAN130 is unable to use glycogen but has high disproportionating activity with maltodextrins [Barends 2007]; in the crumb of fresh white wheat bread, starch is fully gelatinized. Its molecular and three-dimensional structure are major factors limiting the rate of its digestion. In situ modification of starch during bread making with starch-modifying enzymes (maltogenic amylase and amylomaltase) and analysis of the impact thereof on bread characteristics, starch retrogradation and digestibility, overview. Maltogenic amylase treatment increases the relative content of short amylopectin chains. This results in lower starch retrogradation and crumb firmness upon storage, and reduces extent (up to 18%) of in vitro starch digestion for fresh and stored breads. Amylomaltase only modestly shortens amylose chains and has no measurable impact on amylopectin structure. Modification with this enzyme leads to slower bread crumb firming but does not influence starch digestibility [Korompokis 2021]
Subunits in Thermus thermophilus: monomer [Van der Maarel 2000]; x * 59337, sequence calculation [Kaper 2007]
Molecular weight in Thermus thermophilus: 56000 Da [Van der Maarel 2000]; 59337 Da (x * 59337, sequence calculation) [Kaper 2007]
pH optimum in Thermus thermophilus: 6.2 [Van der Maarel 2000]; 5.5 (assay at) [Kaper 2007]; 6 (assay at) [Korompokis 2021]; 5.5-6.3 (disproportionation activity) [Krusong 2022]
pH range in Thermus thermophilus: 4-7.5 (pH dependence of wild-type and mutant enzymes, D293N and E340Q are active below pH 6.5 and pH 5.5, respectively, but precipitate during the necessary prolonged incubation times, wild-type Tt AMase precipitates below pH 5.5 under similar extended incubation times as well, overview) [Kaper 2007]
Temperature optimum in Thermus thermophilus: 68 °C [Van der Maarel 2000]; 70 °C (assay at) [Kaper 2007]; 70-75 °C [Leoni 2021]; 35 °C (assay at) [Korompokis 2021]; 72-75 °C (disproportionation activity) [Krusong 2022]
Temperature range in Thermus thermophilus: 50-90 °C [Kaper 2007]
pH stability in Thermus thermophilus: 4-7.5 (pH stability of wild-type and mutant enzymes, overview) [Kaper 2007]
Thermal stability in Thermus thermophilus: 80 °C (stable up to at pH 5.5, half-life is 18 min) [Kaper 2007]; 80 °C (about 90% activity remaining) [Leoni 2021]
Crystal structure in Thermus thermophilus: purified recombinant enzyme, hanging drop vapour diffusion method, 0.003 ml of protein solution containing 10 mM MES-NaOH, pH 6.5, with 1 mM dithiothreitol is mixed with 0.001-0.003 ml of reservoir solution containing 0.4-0.8 M sodium malonate, pH 5.6, and 1 mM dithiothreitol, equilibration against reservoir solution at room temperature, 1 week, for enzyme-acarbose complexing the crystals are soaked in 0.5 ml of 0.8 M sodium malonate, pH 5.6, with 5 mg/ml acarbose and with or without and 4-deoxyglucose, for 30 min, X-ray diffraction structure determination and analysis at 1.9-2.5 A resolution [Barends 2007]; crystal structure analysis (PDB ID 1FP8), structure comparisons, detailed overview [Leoni 2021]

References:
[Terada 1999] Terada, Y.; Fujii, K.; Takaha, T.; Okada, S. Thermus aquaticus ATCC 33923 amylomaltase gene cloning and expression and enzyme characterization: production of cycloamylose (1999), Appl. Environ. Microbiol., 65, 910-915.
[Przylas 2000] Przylas, I.; Tomoo, K.; Terada, Y.; Takaha, T.; Fujii, K.; Saenger, W.; Strater, N. Crystal structure of amylomaltase from Thermus aquaticus, a glycosyltransferase catalyzing the production of large cyclic glucans (2000), J. Mol. Biol., 296, 873-886.
[Van der Maarel 2000] Van der Maarel, M.J.E.C.; Euverink, G.J.W.; Binnema, D.J.; Bos, H.T.P.; Bergsma, J. Amylomaltase from the hyperthermophilic bacterium Thermus thermophilus: Enzyme characteristics and application in the starch industry (2000), Meded. -Fac. Landbouwkd. Toegepaste Biol. Wet., 65, 231-234.
[Roujeinikova 2002] Roujeinikova, A.; Raasch, C.; Sedelnikova, S.; Liebl, W.; Rice, D.W. Crystal structure of Thermotoga maritima 4-alpha-glucanotransferase and its acarbose complex: Implications for substrate specificity and catalysis (2002), J. Mol. Biol., 321, 149-162.
[Imamura 2003] Imamura, H.; Fushinobu, S.; Yamamoto, M.; Kumasaka, T.; Jeon, B.S.; Wakagi, T.; Matsuzawa, H. Crystal structures of 4-alpha-glucanotransferase from Thermococcus litoralis and its complex with an inhibitor (2003), J. Biol. Chem., 278, 19378-19386.
[Fujii 2005] Fujii, K.; Minagawa, H.; Terada, Y.; Takaha, T.; Kuriki, T.; Shimada, J.; Kaneko, H. Use of random and saturation mutageneses to improve the properties of Thermus aquaticus amylomaltase for efficient production of cycloamyloses (2005), Appl. Environ. Microbiol., 71, 5823-5827.
[Kaper 2004] Kaper, T.; van der Maarel, M.J.; Euverink, G.J.; Dijkhuizen, L. Exploring and exploiting starch-modifying amylomaltases from thermophiles (2004), Biochem. Soc. Trans., 32, 279-282.
[Park 2007b] Park, J.; Kim, H.; Kim, Y.; Cha, H.; Kim, Y.; Kim, T.; Kim, Y.; Park, K. The action mode of Thermus aquaticus YT-1 4-?-glucanotransferase and its chimeric enzymes introduced with starch-binding domain on amylose and amylopectin (2007), Carbohydr. Polym., 67, 164-173.
[Kaper 2007] Kaper, T.; Leemhuis, H.; Uitdehaag, J.C.; van der Veen, B.A.; Dijkstra, B.W.; van der Maarel, M.J.; Dijkhuizen, L. Identification of acceptor substrate binding subsites +2 and +3 in the amylomaltase from Thermus thermophilus HB8 (2007), Biochemistry, 46, 5261-5269.
[Barends 2007] Barends, T.R.; Bultema, J.B.; Kaper, T.; van der Maarel, M.J.; Dijkhuizen, L.; Dijkstra, B.W. Three-way stabilization of the covalent intermediate in amylomaltase, an alpha-amylase-like transglycosylase (2007), J. Biol. Chem., 282, 17242-17249.
[Fujii 2007] Fujii, K.; Minagawa, H.; Terada, Y.; Takaha, T.; Kuriki, T.; Shimada, J.; Kaneko, H. Function of second glucan binding site including tyrosines 54 and 101 in Thermus aquaticus amylomaltase (2007), J. Biosci. Bioeng., 103, 167-173.
[Hansen 2009] Hansen, M.; Blennow, A.; Pedersen, S.; Engelsen, S. Enzyme modification of starch with amylomaltase results in increasing gel melting point (2009), Carbohydr. Polym., 78, 72-79.
[Mun 2009] Mun, S.; Kim, Y.L.; Kang, C.G.; Park, K.H.; Shim, J.Y.; Kim, Y.R. Development of reduced-fat mayonnaise using 4alphaGTase-modified rice starch and xanthan gum (2009), Int. J. Biol. Macromol., 44, 400-407.
[Cho 2009] Cho, K.H.; Auh, J.H.; Kim, J.H.; Ryu, J.H.; Park, K.H.; Park, C.S.; Yoo, S.H. Effect of amylose content in corn starch modification by Thermus aquatiqus 4-alpha-glucanotransferase (2009), J. Microbiol. Biotechnol., 19, 1201-1205.
[Tafazoli 2010] Tafazoli, S.; Wong, A.W.; Akiyama, T.; Kajiura, H.; Tomioka, E.; Kojima, I.; Takata, H.; Kuriki, T. Safety evaluation of amylomaltase from Thermus aquaticus (2010), Regul. Toxicol. Pharmacol., 57, 62-69.
[Do 2012] Do, H.; Lee, E.; Park, J.; Park, K.; Shim, J.; Mun, S.; Kim, Y. Structural and physicochemical properties of starch gels prepared from partially modified starches using Thermus aquaticus 4-?-glucanotransferase (2012), Carbohydr. Polym., 87, 2455-2463.
[Xu 2014] Xu, Y.; Zhou, X.; Bai, Y.; Wang, J.; Wu, C.; Xu, X.; Jin, Z. Cycloamylose production from amylomaize by isoamylase and Thermus aquaticus 4-alpha-glucanotransferase (2014), Carbohydr. Polym., 102, 66-73.
[Sorndech 2016] Sorndech, W.; Sagnelli, D.; Meier, S.; Jansson, A.M.; Lee, B.H.; Hamaker, B.R.; Rolland-Sabate, A.; Hebelstrup, K.H.; Tongta, S.; Blennow, A. Structure of branching enzyme- and amylomaltase modified starch produced from well-defined amylose to amylopectin substrates (2016), Carbohydr. Polym., 152, 51-61 .
[Boonna 2019] Boonna, S.; Rolland-Sabate, A.; Lourdin, D.; Tongta, S. Macromolecular characteristics and fine structure of amylomaltase-treated cassava starch (2019), Carbohydr. Polym., 205, 143-150 .
[Leoni 2021] Leoni, C.; Gattulli, B.A.R.; Pesole, G.; Ceci, L.R.; Volpicella, M. Amylomaltases in extremophilic microorganisms (2021), Biomolecules, 11, 1335.
[Korompokis 2021] Korompokis, K.; Deleu, L.J.; De Brier, N.; Delcour, J.A. Investigation of starch functionality and digestibility in white wheat bread produced from a recipe containing added maltogenic amylase or amylomaltase (2021), Food Chem., 362, 130203.
[Krusong 2022] Krusong, K.; Ismail, A.; Wangpaiboon, K.; Pongsawasdi, P. Production of large-ring cyclodextrins by amylomaltases (2022), Molecules, 27, 1446.